Organism: Pseudomonas aeruginosa PAO1
Location: Cytoplasmic
General function: regulation of transcription, DNA-templated, negative regulation of cellular carbohydrate metabolic process
Specific function: sequence-specific DNA binding transcription factor activity

Protein: glycerol-3-phosphate regulon repressor (glpR, PA3583)